Organism: Mus musculus
Source: PhosphoSitePlus regulatory sites

Modified sites with a known effect (1):
- S433 phosphorylation: PMNTRRSsVGVGVVE | domain Kelch_1 | function: activity, induced; protein stabilization; phosphorylation | note: induces WNK stability, SPAK/OSR1 phosphorylation subsequently increasing NCC phosphorylation and activity | PMID 30914436

Protein: Klhl3 (kelch-like 3)
Protein type: Actin-binding; Cytoskeletal
UniProt: E0CZ16
